Pathway figure: Exclusive Association of p53 Mutation with Super-High Methylation of Tumor Suppressor Genes in the p53 Pathway in a Unique Gastric Cancer Phenotype
Paper: Exclusive Association of p53 Mutation with Super-High Methylation of Tumor Suppressor Genes in the p53 Pathway in a Unique Gastric Cancer Phenotype. Mina Waraya, et al. PLoS One. 2015;10(10):e0139902. PMC4598091, F1
Text mining of the figure suggests these Homo sapiens genes: HOPX, PTEN, SYK, CCNA1, DAP
Text mining of the figure suggests these Mus musculus genes: Hopx, Pten, Syk, Ccna1, Dap

Caption: . Epigenetic conversion in the p53 pathway.
